Candidate Homo sapiens genes, from OCR of the figure and alias matching: INS, FAS, EGF, MOS

Caption: Differentially expressed genes in cell proliferation and differentiation pathway between grass carp before and after food habit transition from transcriptome analysis. The most important pathways are cell proliferation and differentiation (A), MAPK signaling (B). The colors of ellipses or rectangles were shaded according to the different expression (red: the mRNA expression levels of fish in Group C were significantly higher than those in Group A (FDR ≤ 0.001, the absolute value of log2[Ratio] ≥ 1); green: the mRNA expression levels of fish in Group C were significantly lower than those in Group A (FDR ≤ 0.001, the absolute value of log2[Ratio] ≥ 1)). All of these genes were not differentially expressed between Groups A and B.
Paper: Transcriptome analysis of food habit transition from carnivory to herbivory in a typical vertebrate herbivore, grass carp Ctenopharyngodon idella. Shan He, et al. BMC Genomics. 2015;16(1):15. PMC4307112, F3
Pathway figure: Differentially expressed genes in cell proliferation and differentiation pathway between grass carp before and after food habit transition from transcriptome analysis
